Target: KCNK12
Organism: Homo sapiens
Identifier: Q9HB15
Protein name: Potassium channel subfamily K member 12

Regulation collected from pathway and interaction resources:
- AR (Androgen receptor) regulates transcription of KCNK12 [HTRIdb; PMID 20610535]

Intercellular roles and location: intracellular, ion channel, peripheral, plasma membrane, receptor, transmembrane, transporter